One subsystem of Larocque2014 - Clostridium metabolic network reconstruction (BioModels MODEL1407050000), a genome-scale metabolic model of Clostridioides difficile 630: 26 reactions.

1. (S)-lactaldehyde dehydrogenase, EC 1.2.1.22
   H2O + NAD+ + (S)-lactaldehyde ⇌ NADH + H+ + (S)-lactate  (cytosol)

2. lactate racemase, EC 5.1.2.1
   (S)-lactate ⇌ (R)-lactate  (cytosol)

3. lactate:menaquinone 2-oxidoreductase, EC 1.1.-.-
   (R)-lactate + menaquinone → pyruvate + menaquinol  (cytosol)

4. fumarate reductase, EC 1.3.5.4
   menaquinol + fumarate → menaquinone + succinate  (cytosol)

5. acetyl:succinate CoA-transferase
   acetyl-CoA + succinate → succinyl-CoA + acetate  (cytosol)

6. acetate kinase, EC 2.7.2.1
   ADP + acetylphosphate ⇌ ATP + acetate  (cytosol)

7. pyruvate:NAD+ 2-oxidoreductase, EC 1.2.4.1, 1.8.1.4, 2.3.1.12
   pyruvate + CoA + NAD+ → acetyl-CoA + CO2 + NADH + H+  (cytosol)

8. acetyl-CoA carboxylase, EC 6.4.1.2
   acetyl-CoA + ATP + H+ + bicarbonate → phosphate + ADP + malonyl-CoA  (cytosol)

9. (R)-2-hydroxy-acid:acceptor 2-oxidoreductase, EC 1.1.99.6
   oxidized electron acceptor + (R)-lactate ⇌ pyruvate + reduced electron acceptor  (cytosol)

10. ATP:pyruvate,phosphate phosphotransferase, EC 2.7.9.1
   pyruvate + phosphate + ATP → phosphoenolpyruvate + diphosphate + AMP  (cytosol)

11. oxaloacetate:phosphate carboxy-lyase, EC 4.1.1.31
   phosphate + oxaloacetate ⇌ phosphoenolpyruvate + H+ + bicarbonate  (cytosol)

12. (R)-3-amino-2-methylpropanoate:pyruvate aminotransferase, EC 2.6.1.40
   pyruvate + (R)-3-amino-2-methylpropanoate ⇌ L-alanine + 2-methyl-3-oxopropanoate  (cytosol)

13. D-lactate dehydrogenase, EC 1.1.1.28
   pyruvate + NADH + H+ → NAD+ + (R)-lactate  (cytosol)

14. lactate:ubiquinone-8 2-oxidoreductase, EC 1.1.-.-
   (R)-lactate + ubiquinone-8 → pyruvate + ubiquinol-8  (cytosol)

15. oxaloacetate carboxy-lyase, EC 1.1.1.38, 1.1.1.40, 4.1.1.3
   oxaloacetate ⇌ pyruvate + CO2  (cytosol)

16. pyruvate formate-lyase, EC 2.3.1.54
   pyruvate + CoA → acetyl-CoA + formate  (cytosol)

17. pyruvate, water dikinase, EC 2.7.9.2
   pyruvate + H2O + ATP → phosphoenolpyruvate + phosphate + AMP  (cytosol)

18. 3-mercaptopyruvate:cyanide sulfurtransferase, EC 2.8.1.2
   hydrogen cyanide + 3-mercaptopyruvate ⇌ pyruvate + thiocyanate  (cytosol)

19. ATP synthase, EC 3.6.3.14
   phosphate [cytosol] + ADP [cytosol] + 3 H+ [extracellular] → H2O [cytosol] + ATP [cytosol] + 3 H+ [cytosol]

20. V-type sodium ATP synthase, EC 3.6.3.15
   phosphate [cytosol] + ADP [cytosol] + Na+ [extracellular] → H2O [cytosol] + ATP [cytosol] + Na+ [cytosol]

21. methylglyoxal synthase, EC 4.2.3.3
   dihydroxyacetone phosphate ⇌ phosphate + methylglyoxal  (cytosol)

22. methylglyoxalase, EC 4.4.1.5
   glutathione + methylglyoxal → S-lactoyl-glutathione  (cytosol)

23. S-lactoyl-glutathione hydrolase, EC 3.1.2.6
   H2O + S-lactoyl-glutathione → glutathione + (R)-lactate  (cytosol)

24. pyruvaldehyde:NAD+ oxidoreductase, EC 1.2.1.3
   H2O + NAD+ + methylglyoxal → pyruvate + NADH + H+  (cytosol)

25. acetoacetate decarboxylase, EC 4.1.1.4
   acetoacetate → CO2 + acetone  (cytosol)

26. malate dehydrogenase (oxaloacetate-decarboxylating) (NAD+), EC 1.1.1.38
   NAD+ + (S)-malate → pyruvate + CO2 + NADH + H+  (cytosol)

Subsystem: Pyruvate metabolism